Pathway figure: Two separate mechanisms for the role of MerTK and ENG in TNBC progression
Paper: MerTK Drives Proliferation and Metastatic Potential in Triple-Negative Breast Cancer. Mari Iida, et al. Int J Mol Sci. 2024 May;25(10). PMC11121248, F7
Possible Homo sapiens genes, matched automatically to the figure's text: MYC, MERTK, ENG

Caption: Two separate mechanisms for the role of MerTK and ENG in TNBC progression. MerTK drives cell proliferation and tumor growth via a network of pathways while ENG, whose expression is modulated by MerTK, promotes invasion and metastasis in TNBC
